Relations of Homo sapiens TUSC8 in Comparative Toxicogenomics Database, through Pathway Commons

TUSC8 is affected by birabresib [PMID 35486664]; butanal [PMID 26079696]; sodium arsenite [PMID 29301061].